Ortholog: platelet endothelial aggregation receptor 1
KEGG ortholog K24331
Symbol: PEAR1, MEGF12

[Functional classification]
* KEGG Orthology (KO) > Brite Hierarchies > Protein families: signaling and cellular processes > Domain-containing proteins not elsewhere classified
* Domain-containing proteins not elsewhere classified > Laminin domain-containing proteins > Laminin EGF-like domain-containing proteins

[Genes in model organisms]
* Homo sapiens (human): PEAR1
* Mus musculus (house mouse): Pear1
* Rattus norvegicus (rat): Pear1
* Danio rerio (zebrafish): pear1

[References]
* Nanda N et al. Platelet endothelial aggregation receptor 1 (PEAR1), a novel epidermal growth factor repeat-containing transmembrane receptor, participates in platelet contact-induced activation. J Biol Chem 280:24680-9 (2005) doi:10.1074/jbc.M413411200
